Relations of Homo sapiens USP3 in Comparative Toxicogenomics Database, through Pathway Commons
Pathway Commons computed the links between genes from records about chemicals. Many just mean that two genes share a chemical or a treatment in the cited papers.

USP3 has its state changed by SLC10A1 [PMID 27129696, 32209977].
USP3 is affected by 2,3,7,8-tetrachlorodibenzodioxine [PMID 22903824, 33387578]; Arsenic Trioxide [PMID 20458559]; Delta(9)-tetrahydrocannabinol [PMID 18454173, 30283037]; Enterolactone [PMID 19167446]; N(alpha)-methyl-L-tryptophan [PMID 31054353]; Rosiglitazone [PMID 25596134]; Selenium [PMID 19244175]; Vitamin E [PMID 19244175]; aflatoxin B1 [PMID 27153756]; benzene [PMID 15929907]; benzo[a]pyrene diol epoxide I [PMID 19150397]; bisphenol A [PMID 25181051, 30816183, 33670352]; chloroacetaldehyde [PMID 25596134]; cidofovir anhydrous [PMID 25596134]; copper(II) sulfate [PMID 19549813]; coumestrol [PMID 19167446]; cyclosporin A [PMID 20106945, 25562108, 25596134]; dioxygen [PMID 25596134]; ethyl methanesulfonate [PMID 23649840]; fluorescein 5-isothiocyanate; formaldehyde [PMID 23649840]; gallic acid [PMID 34408198]; ifosfamide [PMID 25596134]; isotretinoin [PMID 20436886]; methotrexate [PMID 24449571].
USP3 is affected by methyl methanesulfonate [PMID 23649840]; ozone [PMID 35430440]; phenobarbital [PMID 19159669]; trichostatin A [PMID 24935251, 28542535]; valproic acid [PMID 23179753, 24935251, 29154799].